Target: PAMR1
Organism: Homo sapiens
Identifier: Q6UXH9
Protein name: Inactive serine protease PAMR1

Regulation collected from pathway and interaction resources:
AR (Androgen receptor) regulates transcription of PAMR1 [HTRIdb; PMID 20610535]

Intercellular roles and location: ecm, ecm regulator, secreted